Data on one enzyme class from the literature (BRENDA) (part 17 of 22)
Reaction: raffinose + H2O = beta-D-fructofuranose + 6-O alpha-D-galactopyranosyl-alpha-D-glucopyranose

Temperature optimum:
- 25 °C; Zymomonas mobilis, Saccharomyces cerevisiae [Ait-Abdelkader 2000, Mirzarakhmetova 2006]
- 26 °C (assay at); Oxybasis rubra [von Schweinichen 2005]
- 30 °C; Bacillus licheniformis [Mera 2019]
- 30 °C (assay at); Schizosaccharomyces pombe, Allium cepa [Kig 2005, Benkeblia 2004]
- 30 °C (heterologous enzyme); Saccharomyces cerevisiae [Zarate 1996]
- 30 °C (immobilized and free enzyme, INVA and chimeric fusion enzyme INVA-CBD, 50 mM acetate buffer, pH 5.5); Zymomonas mobilis [Vallejo-Becerra 2008]
- 30 °C (native invertase INVA and deglycosylated invertase INVA); Zymomonas mobilis [Perez de los Santos 2016]
- 30-40 °C (both isozyme IT I and isozyme IT II); Phyllostachys edulis [Liu 2006]
- 30-60 °C; Trametes sanguinea [Nadeem 2015]
- 30-70 °C (no defined optimum, soluble F-form); Cyberlindnera jadinii [Belcarz 2002b]
- 35 °C (assay at, invertase INVA); Zymomonas mobilis [Perez de los Santos 2016]
- 35 °C (invertase INVA expressed in Pichia pastoris under the control of the strong AOX1 promoter); Zymomonas mobilis [Perez de los Santos 2016]
- 37 °C; Limosilactobacillus reuteri, Cicer arietinum, Corynebacterium murisepticum, Woodfordia fruticosa, Bifidobacterium longum subsp. infantis, Arthrobacter globiformis, Bifidobacterium breve [Cuezzo de Gines 2000, Asthir 1997, Nadkarni 1993, Weersaooriya 2002, Warchol 2002, Win 2004, Lincoln 2017, Nadeem 2015]
- 37 °C (assay at); Thermotoga maritima, Vitis labrusca x Vitis vinifera, Bifidobacterium animalis subsp. lactis [Alberto 2006, Pan 2005b, Janer 2004]
- 37 °C (both acid and alkaline invertase); Pisum sativum [Kim 2010]
- 37-40 °C; Daucus carota, Aspergillus niger [Lee 1996, Goosen 2007]
- 38-56 °C; Aspergillus parasiticus [Nadeem 2015]
- 40 °C; Corynebacterium glutamicum, Saccharum officinarum, Oryza sativa, Aspergillus ochraceus, Ipomoea batatas, Leishmania major, Saccharomyces cerevisiae [Yamamoto 1986, Batta 1991, Fu 2003, Ghosh 2001, Huang 2003, Belaz 2015, Lincoln 2017, Chand Bhalla 2017]
- 40 °C (assay at, invertase INVB); Zymomonas mobilis [Perez de los Santos 2016]
- 40 °C (immobilized and free enzyme); Zymomonas mobilis [Chaouachi 2008]
- 40 °C (invertase I); Lilium longiflorum [Miller 1994]
- 40 °C (native invertase INVB, invertase INVB expressed in Pichia pastoris under the control of the strong AOX1 promoter and deglycosylated invertase INVB); Zymomonas mobilis [Perez de los Santos 2016]
- 40 °C (slightly below 40°C); Uromyces viciae-fabae [Voegele 2006]
- 45 °C; Azotobacter chroococcum, Pisum sativum, uncultured bacterium [De la Vega 1991, Kim 2011, Du 2013]
- 45 °C (invertase III); Lilium longiflorum [Miller 1994]
- 45-50 °C; Neurospora sitophila [Dixon 1974]
- 45-55 °C; Schwanniomyces occidentalis [Alvaro-Benito 2007]
- 47 °C; Clostridium acetobutylicum, Rhodotorula glutinis, Termitomyces clypeatus [Looten 1987, Nadeem 2015]
- 47 °C (invertase P-1); Fusarium oxysporum [Nishizawa 1980]
- 50 °C; Aspergillus niger, Beta vulgaris, Portulaca oleracea, Fusarium solani, Aureobasidium pullulans, Aspergillus fumigatus, Penicillium brevicompactum, uncultured bacterium, Zygosaccharomyces bailii, Elsholtzia haichowensis, Bombyx mori, Bacillus cereus, Saccharomyces cerevisiae, Aspergillus flavus, Aureobasidium sp. [Boddy 1993, Masuda 1980, Abdou 2004, Nguyen 2005, Bhatti 2006, Yoshikawa 2007, Uma 2010, Du 2010, Arez 2014, Liu 2015, Guo 2018, Lincoln 2017, Nadeem 2015]
- 50 °C (assay at); Aspergillus niger [Rajoka 2005]
- 50 °C (enzyme immobilized on bead DEAHP-cellulose); Saccharomyces cerevisiae [Hradil 1981a]
- 50 °C (enzyme in flow reactor); Saccharomyces cerevisiae [Hradil 1981b]
- 50 °C (free enzyme); Saccharomyces cerevisiae [Sanjay 2005]
- 50 °C (invertase II); Lilium longiflorum [Miller 1994]
- 50 °C (recombinant His-tagged isozyme betafruct3); Bambusa oldhamii [Hsieh 2006]
- 50-55 °C; Saccharomyces cerevisiae [Barbosa 2018]
- 50-60 °C; Aspergillus niger [Hirayama 1989]
- 50-70 °C; Kluyveromyces marxianus [Nadeem 2015]
- 52 °C (invertase P-2); Fusarium oxysporum [Nishizawa 1980]
- 54-62 °C; Aspergillus nidulans [Nadeem 2015]
- 55 °C; Aureobasidium pullulans, Saccharum officinarum, Aspergillus niger, Aspergillus phoenicis, Schwanniomyces occidentalis [De Aguiar Oliveira 1995, Hussain 2009, Nadeem 2015]
- 55 °C (enzyme expressed in Pichia pastoris); Saccharomyces cerevisiae [Acosta 2000]
- 55 °C (invertase 2); Aspergillus terreus [de Almeida 2018a, de Almeida 2018b]
- 55-60 °C; Aspergillus fumigatus [De Rezende 1999]
- 57 °C (free enzyme, no significant change upon immobilization); Cyberlindnera jadinii [Azodi 2011]
- 60 °C; Aspergillus japonicus, Nicotiana tabacum, Aspergillus niger, Aspergillus ochraceus, Wickerhamomyces anomalus, Mangifera indica, Penicillium janczewskii [Duan 1993, Nakamura 1988, Rubio 1995, Guimaraes 2007, Yuivar 2017, Li 2017b, Nadeem 2015]
- 60 °C (both extracellular and cell extract enzyme); Paecilomyces variotii [Giraldo 2012]
- 60 °C (enzyme expressed in Hansenula polymorpha); Saccharomyces cerevisiae [Acosta 2000]
- 60 °C (immobilized enzyme); Saccharomyces cerevisiae [Sanjay 2005]
- 60 °C (invertase 1); Aspergillus terreus [de Almeida 2018a, de Almeida 2018b]
- 60 °C (recombinant His-tagged isozyme betafruct2); Bambusa oldhamii [Hsieh 2006]
- 60-75 °C; Cyberlindnera jadinii [Chavez 1997, Nadeem 2015]
- 65 °C; Meyerozyma guilliermondii [Nadeem 2015]
- 65-70 °C; Phaffia rhodozyma [Linde 2009, Nadeem 2015]
- 70 °C; Elsholtzia haichowensis, Rhodotorula mucilaginosa [Xu 2015, Barbosa 2018]
- 70 °C (S-form and F-form of invertase); Cyberlindnera jadinii [Belcarz 2002a]
- 75 °C; Athelia rolfsii [Sato 1976]
- 80 °C (soluble and immobilized S-form, immobilized F-form); Cyberlindnera jadinii [Belcarz 2002b]
- 85 °C; Thermotoga neapolitana [Dipasquale 2009]
- 90-95 °C (10 min assay); Thermotoga maritima [Liebl 1998]

Temperature range:
- temperature profile; Aspergillus niger [Nguyen 2005]
- temperature profiles of free and immobilized enzymes; Saccharomyces cerevisiae [Sanjay 2005]
- 10-35 °C; Saccharomyces cerevisiae [Mirzarakhmetova 2006]
- 10-70 °C (10°C: 18% of maximal activity, 30°C: 28% of maximal activity, 70°C: about 30% of maximal activity); Wickerhamomyces anomalus [Yuivar 2017]
- 10-70 °C (17% of maximal activity at 10°C and at 70°C); Saccharum officinarum [Batta 1991]
- 15-35 °C (15°C: about % of maximal activity, 356°C: about % of maximal activity); Bacillus licheniformis [Mera 2019]
- 17-50 °C (INVA: same optimal temperature at 30°C, and similar course above that, retaining about 60% activity of the immobilized enzyme at 40°C, about 40% of the free enzyme, below 20% activity retained at 50°C); Zymomonas mobilis [Vallejo-Becerra 2008]
- 20-45 °C (20°C: about 80% of maximal activity, 45°C: about 70% of maximal activity); Limosilactobacillus reuteri [Cuezzo de Gines 2000]
- 20-50 °C (20°C: about 60% of maximal activity, 50°C: about 45% of maximal activity); Leishmania major [Belaz 2015]
- 20-55 °C (20°C: about 25% of maximal activity, 55°C: about 45% of maximal activity); Clostridium acetobutylicum [Looten 1987]
- 20-60 °C (immobilized enzyme: about 50% of maximal activity at 20°C, about 40% of maximal activity at 60°C, free enzyme: about 65% of maximal activity at 20°C, about 40% of maximal activity at 50°C, almost no activity at 60°C); Zymomonas mobilis [Chaouachi 2008]
- 20-70 °C (20°C: about 50% of maximal activity, 70°C: about 55% of maximal activity, enzyme expressed in Pichia pastoris); Saccharomyces cerevisiae [Acosta 2000]
- 25-45 °C (25°C: about 45% of maximal activity, 45°C: about 45% of maximal activity, fructofuranosidase activity); Bifidobacterium longum subsp. infantis [Warchol 2002]
- 25-50 °C (chimeric fusion enzyme INVA-CBD, immobilized enzyme with higher activities above optimal temperature of 30°C, close to 60% activity at 40°C retained, while in free enzyme only about 20%, about 40% retained at 45-50°C in the immobilized enzyme while only about 20% in the free enzyme, at 25°C immobilized enzyme with about 40% activity, free enzyme with about 70%); Zymomonas mobilis [Vallejo-Becerra 2008]
- 25-55 °C (25°C: about 45% of maximal activity, 50°C: about 90% of maximal activity, 55°C: about 25% of maximal activity, invertase activity); Bifidobacterium longum subsp. infantis [Warchol 2002]
- 25-60 °C (25°C: about 30% of maximal activity, 60°C: about 30% of maximal activity); Bombyx mori [Guo 2018]
- 25-60 °C (25°C: about 40% of maximal activity, 60°C: about 65% of maximal activity); Saccharomyces cerevisiae [Barbosa 2018]
- 25-90 °C (less than 10% activity at 25 and above 80°C, 100% activity at 65-70°C, about 90% activity at 60 and 75°C, about 50% activity at 50-55°C, 10-40% activity at 35-45°C); Phaffia rhodozyma [Linde 2009]
- 30-60 °C (30°C: about 35% of maximal activity, 60°C: about 90% of maximal activity); Elsholtzia haichowensis [Liu 2015]
- 30-60 °C (30°C: about 45% of maximal activity, 60°C: less than 10% of maximal activity); Beta vulgaris [Masuda 1980]
- 30-80 °C (30°C: about 80% of maximal activity of F-form of invertase, about 75% of maximal activity of S-form of invertase, 80°C: about 55% of maximal activity of F-form of invertase, 98% of maximal activity of S-form of invertase); Cyberlindnera jadinii [Belcarz 2002a]
- 30-90 °C (30°C: about 75% of maximal activity of soluble S-form, about 40% of maximal activity of immobilized S-form, about 60% of maximal activity of immobilized F-form, 90°C: about 20% of maximal activity of immobilized S-form, about 15% of maximal activity of soluble S-form, about 50% of maximal activity of immobilized F-form, about 30% of maximal activity of soluble F-form); Cyberlindnera jadinii [Belcarz 2002b]
- 35-55 °C (more than 50% activity between 35 and 55°C); uncultured bacterium [Du 2013]
- 40-70 °C (40°C: about 30% of maximal activity, 70°C: about 30% of maximal activity); Aspergillus japonicus [Duan 1993]
- 40-70 °C (40°C: about 30% of maximal activity, 70°C: about 35% of maximal activity); Mangifera indica [Li 2017b]
- 40-70 °C (40°C: about 55% of maximal activity, 70°C: about 60% of maximal activity, enzyme expressed in Hansenula polymorpha); Saccharomyces cerevisiae [Acosta 2000]
- 40-75 °C (40°C: about 40% of maximal activity, 75°C: about 50% of maximal activity); Cladosporium cladosporioides [Ferreira 1991]
- 40-75 °C (about 35% of maximal activity at 40°C and at 75°C); Aspergillus niger [Rubio 1995]
- 40-80 °C (40°C: about 60% of maximal activity, 80°C: about 10% of maximal activity); Elsholtzia haichowensis [Xu 2015]
- 45-50 °C; uncultured bacterium [Du 2010]
- 45-60 °C (45°C: about 80% of maximal activity, 60°C: about 30% of maximal activity); Aureobasidium pullulans [De Aguiar Oliveira 1995]
- 5-30 °C (active in the range); Zymomonas mobilis [Ait-Abdelkader 2000]
- 50-80 °C (50°C: about 50% of maximal activity, 80°C: about 70% of maximal activity); Athelia rolfsii [Sato 1976]
- 50-80 °C (50°C: about 55% of maximal activity, 80°C: about 85% of maximal activity); Rhodotorula mucilaginosa [Barbosa 2018]
- 55-65 °C; Aspergillus terreus [Giraldo 2014]
- 60-98 °C (60°C: about 35% of maximal activity, 98°C: about 20% of maximal activity); Thermotoga maritima [Liebl 1998]

pI:
- 3.8 (isoform EINV4); Saccharomyces cerevisiae [Andjelkovic 2010]
- 4 (isoform EINV3); Saccharomyces cerevisiae [Andjelkovic 2010]
- 4.2; Aspergillus ochraceus [Ghosh 2001]
- 4.2 (chromatofocusing); Bifidobacterium longum subsp. infantis [Warchol 2002]
- 4.2 (isoform EINV2); Saccharomyces cerevisiae [Andjelkovic 2010]
- 4.3; Bifidobacterium longum subsp. infantis [Lincoln 2017]
- 4.4 (enzyme form 1, isoelectric focusing); Aspergillus niger [Nguyen 2005]
- 4.4 (isoform EINV1); Saccharomyces cerevisiae [Andjelkovic 2010]
- 4.6 (calculated from sequence); Vitis vinifera [Jegou 2009]
- 4.6 (isoform VINV3, calculated from amino acid sequence); Manihot esculenta [Yao 2014]
- 4.7-4.8 (isoelectrofocusing, S-form and F-form); Cyberlindnera jadinii [Belcarz 2002a]
- 4.8 (alkaline invertase isozyme IT I, isoelectric focusing); Phyllostachys edulis [Liu 2006]
- 4.8 (mature protein after removal of the signal peptide, calculated from sequence); Bombyx mori [Guo 2018]
- 4.88 (calculated from sequence); Elsholtzia haichowensis [Xu 2015]
- 4.9; Ipomoea batatas [Huang 2003]
- 4.9 (calculated); Bifidobacterium longum [Bujacz 2011]
- 4.9 (calculation from nucleotide sequence); Oryza sativa [Fu 2003]
- 5.3 (isoform VINV2, calculated from amino acid sequence); Manihot esculenta [Yao 2014]
- 5.4 (enzyme form 1, isoelectric focusing); Aspergillus niger [Nguyen 2005]
- 5.4 (isoform Vinv-1, calculated from amino acid sequence); Agave tequilana [Cortes-Romero 2012]
- 5.7 (calculated from amino acid sequence); Solanum tuberosum [Kumari 2013]
- 5.7 (isoelectric focusing, alkaline invertase); Pisum sativum [Kim 2010]
- 5.7 (isozyme betafruct3, amino acid sequence calculation); Bambusa oldhamii [Hsieh 2006]
- 5.8 (isoform VINV1, calculated from amino acid sequence); Manihot esculenta [Yao 2014]
- 6.5 (recombinant His-tagged isozyme betafruct3, isoelectric focusing); Bambusa oldhamii [Hsieh 2006]
- 7 (isoelectric focusing, acid invertase); Pisum sativum [Kim 2010]
- 7.1 (electrofocusing); Zymomonas mobilis [Ait-Abdelkader 2000]
- 7.3 (isozyme betafruct2, amino acid sequence calculation); Bambusa oldhamii [Hsieh 2006]
- 7.4 (acid invertase isozyme IT II, isoelectric focusing); Phyllostachys edulis [Liu 2006]
- 8; Pisum sativum [Kim 2011]
- 8.4 (isoform Cwinv-1, calculated from amino acid sequence); Agave tequilana [Cortes-Romero 2012]
- 8.9 (isozyme betafruct1, amino acid sequence calculation); Bambusa oldhamii [Hsieh 2006]
- 9.2 (recombinant His-tagged isozyme betafruct2, isoelectric focusing); Bambusa oldhamii [Hsieh 2006]
- 9.29 (calculated from sequence); Elsholtzia haichowensis [Liu 2015]
- 9.33 (mature enzyme without signal peptide); Elsholtzia haichowensis [Liu 2015]
- calculated from DNA sequence 6.79; Oryza sativa [Jia 2008]

Enzyme: EC 3.2.1.26: beta-fructofuranosidase.

References:
[Duan 1993] Duan, K.J.; Sheu, D.C.; Chen, J.S. Purification and characterization of beta-fructofuranosidase from Aspergillus japonicus TIT-KJ1 (1993), Biosci. Biotechnol. Biochem., 57, 1811-1815.
[Hirayama 1989] Hirayama, M.; Sumi, N.; Hidaka, H. Purification and properties of a fructooligosacharide-producing beta-fructofuranosidase from Aspergillus niger ATCC 20611 (1989), Agric. Biol. Chem., 53, 667-673.
[Boddy 1993] Boddy, L.M.; Berges, T.; Barreau, C.; Vainstein, M.H.; Dobson, M.J.; Ballance, D.J.; Peberdy, J.F. Purification and characterization of an Aspergillus niger invertase and its DNA sequence (1993), Curr. Genet., 24, 60-66.
[Looten 1987] Looten, Ph.; Blanchet, D.; Vandecasteele, J.P. The beta-fructofuranosidase activities of a strain of Clostridium acetobutylicum grown on inulin (1987), Appl. Microbiol. Biotechnol., 25, 419-425.
[Ferreira 1991] Ferreira, M.S.S.; de Andrade, A.V.M.; Kennedy, J.F. Properties of a thermostable nonspecific fructofuranosidase produced by Cladosporium cladosporioides cells for hydrolysis of Jerusalem artichoke extract (1991), Appl. Biochem. Biotechnol., 31, 1-9.
[Hradil 1981a] Hradil, J.; Svec, F. Inversion of sucrose with beta-D-fructofuranosidase (invertase) immobilized on bead DEAHP-cellulose: batch process (1981), Enzyme Microb. Technol., 3, 331-335.
[Masuda 1980] Masuda, H.; Sugawara, S. Purification and some properties of cell wall-bound invertases from sugar beet seedlings and aged slices of mature roots (1980), Plant Physiol., 66, 93-96.
[Nishizawa 1980] Nishizawa, M.; Maruyama, Y.; Nakamura, M. Purification and characterization of invertase isoenzymes from Fusarium oxysporum (1980), Agric. Biol. Chem., 44, 489-498.
[Sato 1976] Sato, M.; Kaji, A. An acid- and heat-stable beta-fructofuranosidase from Corticium rolfsii (1976), Agric. Biol. Chem., 40, 2107-2108.
[Dixon 1974] Dixon, M.M.; Fogarty, W.M. Production and some properties of an extracellular invertase from Neurospora sitophila (1974), Biochem. Soc. Trans., 2, 1339-1341.
[Nakamura 1988] Nakamura, M.; Hagimori, M.; Matsumoto, T. Purification and characterization of acid invertase from cultured tobacco cells (1988), Agric. Biol. Chem., 52, 3157-3158.
[Yamamoto 1986] Yamamoto, K.; Kitamoto, Y.; Ohata, N.; Isshiki, S.; Ichikawa, Y. Purification and properties of invertase from a glutamate-producing bacterium (1986), J. Ferment. Technol., 64, 285-291.
[Cuezzo de Gines 2000] Cuezzo de Gines, S.; Maldonado, M.C.; Font de Valdez, G. Purification and characterization of invertase from Lactobacillus reuteri CRL 1100 (2000), Curr. Microbiol., 40, 181-184.
[Liebl 1998] Liebl, W.; Brem, D.; Gotschlich, A. Analysis of the gene for beta-fructosidase (invertase, inulinase) of the hyperthermophilic bacterium Thermotoga maritima, and characterization of the enzyme expressed in Escherichia coli (1998), Appl. Microbiol. Biotechnol., 50, 55-64.
[Chavez 1997] Chavez, F.P.; Rodriguez, L.; Diaz, J.; Delgado, J.M.; Cremata, J.A. Purification and characterization of an invertase from Candida utilis: comparison with natural and recombinant yeast invertases (1997), J. Biotechnol., 53, 67-74.
[Lee 1996] Lee, H.S.; Sturm, A. Purification and characterization of neutral and alkaline invertase from carrot (1996), Plant Physiol., 112, 1513-1522.
[Miller 1994] Miller, W.B.; Ranwala, A.P. Characterization and localization of three soluble invertase forms from Lilium longiflorum flower buds (1994), Physiol. Plant., 92, 247-253.
[Batta 1991] Batta, S.K.; Singh, J.; Sharma, K.P.; Singh, R. Kinetic properties and inhibition of soluble acid invertase from sugarcane juice (1991), Plant Physiol. Biochem., 29, 415-419.
[De Aguiar Oliveira 1995] De Aguiar Oliveira, I.M.; Park, Y.K. Screening of beta-fructofuranosidase producing microorganisms for production of fructooligosaccharides and studies of some enzyme properties (1995), Rev. Microbiol., 26, 125-129.
[De la Vega 1991] De la Vega, M.G.; Cejudo, F.J.; Paneque, A. Purification and properties of an extracellular invertase from Azotobacter chroococcum (1991), Enzyme Microb. Technol., 13, 267-271.
[Zarate 1996] Zarate, V.; Belda, F. Characterization of the heterologous invertase produced by Schizosaccharomyces cerevisiae (1996), J. Appl. Bacteriol., 80, 45-52.
[Asthir 1997] Asthir, B.; Singh, R. Purification and characterization of neutral invertase from chickpea nodules (1997), Indian J. Biochem. Biophys., 24, 529-534.
[Nadkarni 1993] Nadkarni, M.A.; Pandey, V.N.; Pradhan, D.S. An invertase with unusual properties secreted by sucrose-grown cells of Corynebacterium murisepticum (1993), Indian J. Biochem. Biophys., 30, 156-159.
[Rubio 1995] Rubio, M.C.; Maldonado, M.C. Purification and characterization of invertase from Aspergillus niger (1995), Curr. Microbiol., 31, 80-83.
[De Rezende 1999] De Rezende, S.T.; Felix, C.R. Production and characterization of raffinose-hydrolysing and invertase activities of Aspergillus fumigatus (1999), Folia Microbiol. (Praha), 44, 191-195.
[Hradil 1981b] Hradil, J.; Svec, F. Inversion of sucrose in a continuous process with beta-D-fructofuranosidase (invertase) immobilized on bead DEAHP-cellulose (1981), Enzyme Microb. Technol., 3, 336-340.
[Belcarz 2002a] Belcarz, A.; Ginalska, G.; Lobarzewski, J.; Penel, C. The novel non-glycosylated invertase from Candida utilis (the properties and the conditions of production and purification) (2002), Biochim. Biophys. Acta, 1594, 40-53.
[Acosta 2000] Acosta, N.; Beldarrain, A.; Rodriguez, L.; Alonso, Y. Characterization of recombinant invertase expressed in methylotrophic yeasts (2000), Biotechnol. Appl. Biochem., 32, 179-187.
[Ait-Abdelkader 2000] Ait-Abdelkader, N.; De Caro, A.; Guzzo, J.; Michel, G.P.F.; Baratti, J.C. The intracellular sucrase (SacA) of Zymomonas mobilis is not involved in sucrose assimilation (2000), Biotechnol. Lett., 22, 461-467.
[Belcarz 2002b] Belcarz, A.; Ginalska, G.; Lobarzewski, J. Immobilized, thermostable S- and F-forms of the extracellular invertase from Candida utilis can hydrolyse sucrose up to 100°C (2002), Biotechnol. Lett., 24, 1993-1998.
[Fu 2003] Fu, R.H.; Wang, Y.L.; Sung, H.Y. Cloning, characterization and functional expression of a new beta-D-fructofuranosidase (Osbetafruct2) cDNA from Oryza sativa (2003), Biotechnol. Lett., 25, 455-459.
[Ghosh 2001] Ghosh, K.; Dhar, A.; Samanta, T.B. Purification and characterization of an invertase produced by Aspergillus ochraceus TS (2001), Indian J. Biochem. Biophys., 38, 180-185.
[Weersaooriya 2002] Weersaooriya, M.K.B.; Yatawara, H.P. Purification and properties of invertase from the flowers of Woodfordia fruticosa (2002), Indian J. Biochem. Biophys., 39, 347-350.
[Huang 2003] Huang, W.C.; Wang, A.Y.; Wang, L.T.; Sung, H.Y. Expression and characterization of sweet potato invertase in Pichia pastoris (2003), J. Agric. Food Chem., 51, 1494-1499.
[Warchol 2002] Warchol, M.; Perrin, S.; Grill, J.P.; Schneider, F. Characterization of a purified beta-fructofuranosidase from Bifidobacterium infantis ATCC 15697 (2002), Lett. Appl. Microbiol., 35, 462-467.
[Alberto 2006] Alberto, F.; Jordi, E.; Henrissat, B.; Czjzek, M. Crystal structure of inactivated Thermotoga maritima invertase in complex with the trisaccharide substrate raffinose (2006), Biochem. J., 395, 457-462.
[Kig 2005] Kig, C.; Turkel, S.; Temizkan, G. Isolation and characterization of glucose derepressed invertase mutants from Schizosaccharomyces pombe (2005), Biosci. Biotechnol. Biochem., 69, 2475-2478.
[Win 2004] Win, T.T.; Isono, N.; Kusnadi, Y.; Watanabe, K.; Obae, K.; Ito, H.; Matsui, H. Enzymatic synthesis of two novel non-reducing oligosaccharides using transfructosylation activity with beta-fructofuranosidase from Arthrobacter globiformis (2004), Biotechnol. Lett., 26, 499-503.
[Abdou 2004] Abdou, H.M. Purification and properties of invertase from Portulaca oleracea plant (2004), Egypt. J. Biotechnol., 16, 317-330.
[Sanjay 2005] Sanjay, G.; Sugunan, S. Enhanced pH and thermal stabilities of invertase immobilized on montmorillonite K-10 (2005), Food Chem., 94, 573-579.
[Liu 2006] Liu, C.; Huang, L.; Chang, C.; Sung, H. Purification and characterization of soluble invertases from suspension-cultured bamboo (Bambusa edulis) cells (2006), Food Chem., 96, 621-631.
[Benkeblia 2004] Benkeblia, N.; Onodera, S.; Yoshihira, T.; Kosaka, S.; Shiomi, N. Effect of temperature on soluble invertase activity, and glucose, fructose and sucrose status of onion bulbs (Allium cepa) in store (2004), Int. J. Food Sci. Nutr., 55, 325-331.
[Hsieh 2006] Hsieh, C.W.; Liu, L.K.; Yeh, S.H.; Chen, C.F.; Lin, H.I.; Sung, H.Y.; Wang, A.Y. Molecular cloning and functional identification of invertase isozymes from green bamboo Bambusa oldhamii (2006), J. Agric. Food Chem., 54, 3101-3107.
[Pan 2005b] Pan, Q.; Li, M.; Peng, C.; Zhang, N.; Zou, X.; Zou, K.; Wang, X.; Yu, X.; Wang, X.; Zhang, D. Abscisic acid activates acid invertases in developing grape berry (2005), Physiol. Plant., 125, 157-170.
[von Schweinichen 2005] von Schweinichen, C.; Buettner, M. Expression of a plant cell wall invertase in roots of Arabidopsis leads to early flowering and an increase in whole plant biomass (2005), Plant Biol., 7, 469-475.
[Nguyen 2005] Nguyen, Q.D.; Rezessy-Szabo, J.M.; Bhat, M.K.; Hoschke, A. Purification and some properties of beta-fructofuranosidase from Aspergillus niger IMI 303386 (2005), Process Biochem., 40, 2461-2466.
[Janer 2004] Janer, C.; Rohr, L.M.; Pelaez, C.; Laloi, M.; Cleusix, V.; Requena, T.; Meile, L. Hydrolysis of oligofructoses by the recombinant beta-fructofuranosidase from Bifidobacterium lactis (2004), Syst. Appl. Microbiol., 27, 279-285.
[Rajoka 2005] Rajoka, M.I.; Yasmeen, A. Improved productivity of beta-fructofuranosidase by a derepressed mutant of Aspergillus niger from conventional and non-conventional substrates (2005), World J. Microbiol. Biotechnol., 21, 471-478.
[Mirzarakhmetova 2006] Mirzarakhmetova, D.T.; Rakhimov, M.M.; Abdurazakova, S.K.; Akhmedova, Z.R. Enzymatic conversion of invertase substrates in a water-organic medium (2006), Appl. Biochem. Microbiol., 42, 150-155.
[Guimaraes 2007] Guimaraes, L.H.; Terenzi, H.F.; Polizeli, M.d.; Jorge, J.A. Production and characterization of a thermostable extracellular beta-D-fructofuranosidase produced by Aspergillus ochraceus with agroindustrial residues as carbon sources (2007), Enzyme Microb. Technol., 42, 52-57.
[Goosen 2007] Goosen, C.; Yuan, X.L.; van Munster, J.M.; Ram, A.F.; van der Maarel, M.J.; Dijkhuizen, L. Molecular and biochemical characterization of a novel intracellular invertase from Aspergillus niger with transfructosylating activity (2007), Eukaryot. Cell, 6, 674-681.
[Bhatti 2006] Bhatti, H.N.; Asgher, M.; Abbas, A.; Nawaz, R.; Sheikh, M.A. Studies on kinetics and thermostability of a novel acid invertase from Fusarium solani (2006), J. Agric. Food Chem., 54, 4617-4623.
[Yoshikawa 2007] Yoshikawa, J.; Amachi, S.; Shinoyama, H.; Fujii, T. Purification and some properties of beta-fructofuranosidase I formed by Aureobasidium pullulans DSM 2404 (2007), J. Biosci. Bioeng., 103, 491-493.
[Alvaro-Benito 2007] Alvaro-Benito, M.; de Abreu, M.; Fernandez-Arrojo, L.; Plou, F.J.; Jimenez-Barbero, J.; Ballesteros, A.; Polaina, J.; Fernandez-Lobato, M. Characterization of a beta-fructofuranosidase from Schwanniomyces occidentalis with transfructosylating activity yielding the prebiotic 6-kestose (2007), J. Biotechnol., 132, 75-81.
[Voegele 2006] Voegele, R.T.; Wirsel, S.; Moell, U.; Lechner, M.; Mendgen, K. Cloning and characterization of a novel invertase from the obligate biotroph Uromyces fabae and analysis of expression patterns of host and pathogen invertases in the course of infection (2006), Mol. Plant Microbe Interact., 19, 625-634.
[Jegou 2009] Jegou, S.; Conreux, A.; Villaume, S.; Hovasse, A.; Schaeffer, C.; Cilindre, C.; Van Dorsselaer, A.; Jeandet, P. One step purification of the grape vacuolar invertase (2009), Anal. Chim. Acta, 638, 75-78.
[Linde 2009] Linde, D.; Macias, I.; Fernandez-Arrojo, L.; Plou, F.J.; Jimenez, A.; Fernandez-Lobato, M. Molecular and biochemical characterization of a beta-fructofuranosidase from Xanthophyllomyces dendrorhous (2009), Appl. Environ. Microbiol., 75, 1065-1073.
[Chaouachi 2008] Chaouachi, M.; El Malki, R.; Berard, A.; Romaniuk, M.; Laval, V.; Brunel, D.; Bertheau, Y. Development of a real-time PCR method for the differential detection and quantification of four solanaceae in GMO analysis: potato (Solanum tuberosum), tomato (Solanum lycopersicum), eggplant (Solanum melongena), and pepper (Capsicum annuum) (2008), J. Agric. Food Chem., 56, 1818-1828.
[Vallejo-Becerra 2008] Vallejo-Becerra, V.; Vasquez-Bahena, J.M.; Santiago-Hernandez, J.A.; Hidalgo-Lara, M.E. Immobilization of the recombinant invertase INVB from Zymomonas mobilis on Nylon-6 (2008), J. Ind. Microbiol. Biotechnol., 35, 1289-1295.
[Hussain 2009] Hussain, A.; Rashid, M.H.; Perveen, R.; Ashraf, M. Purification, kinetic and thermodynamic characterization of soluble acid invertase from sugarcane (Saccharum officinarum L.) (2009), Plant Physiol. Biochem., 47, 188-194.
[Jia 2008] Jia, L.; Zhang, B.; Mao, C.; Li, J.; Wu, Y.; Wu, P.; Wu, Z. OsCYT-INV1 for alkaline/neutral invertase is involved in root cell development and reproductivity in rice (Oryza sativa L.) (2008), Planta, 228, 51-59.
[Dipasquale 2009] Dipasquale, L.; Gambacorta, A.; Siciliano, R.A.; Mazzeo, M.F.; Lama, L. Purification and biochemical characterization of a native invertase from the hydrogen-producing Thermotoga neapolitana (DSM 4359) (2009), Extremophiles, 13, 345-354.
[Andjelkovic 2010] Andjelkovic, U.; Picuric, S.; Vujcic, Z. Purification and characterisation of Saccharomyces cerevisiae external invertase isoforms (2010), Food Chem., 120, 799-804.
[Uma 2010] Uma, C.; Kumar, K. Purification and characterization of invertase from Aspergillus fumigatus and Penicillium brevicompactum (2010), Biosci. Biotechnol. Res. Asia, 7, 347-352.
[Bujacz 2011] Bujacz, A.; Jedrzejczak-Krzepkowska, M.; Bielecki, S.; Redzynia, I.; Bujacz, G. Crystal structures of the apo form of beta-fructofuranosidase from Bifidobacterium longum and its complex with fructose (2011), FEBS J., 278, 1728-1744.
[Kim 2011] Kim, D.; Lee, G.; Chang, M.; Park, J.; Chung, Y.; Lee, S.; Lee, T.K. Purification and biochemical characterization of insoluble acid invertase (INAC-INV) from pea seedlings (2011), J. Agric. Food Chem., 59, 11228-11233.
[Kim 2010] Kim, D.; Park, S.Y.; Chung, Y.; Park, J.; Lee, S.; Lee, T.K. Biochemical characterization of soluble acid and alkaline invertases from shoots of etiolated pea seedlings (2010), J. Integr. Plant Biol., 52, 536-548.
[Azodi 2011] Azodi, M.; Falamaki, C.; Mohsenifar, A. Sucrose hydrolysis by invertase immobilized on functionalized porous silicon (2011), J. Mol. Catal. B, 69, 154-160.
[Du 2010] Du, L.; Pang, H.; Hu, Y.; Wei, Y.; Huang, R. Expression and characterization in E. coli of a neutral invertase from a metagenomic library (2010), World J. Microbiol. Biotechnol., 26, 419-428.
[Giraldo 2012] Giraldo, M.; da Silva, T.; Salvato, F.; Terenzi, H.; Jorge, J.; Guimaraes, L. Thermostable invertases from Paecylomyces variotii produced under submerged and solid-state fermentation using agroindustrial residues (2012), World J. Microbiol. Biotechnol., 28, 463.
[Cortes-Romero 2012] Cortes-Romero, C.; Martinez-Hernandez, A.; Mellado-Mojica, E.; Lopez, M.G.; Simpson, J. Molecular and functional characterization of novel fructosyltransferases and invertases from Agave tequilana (2012), PLoS ONE, 7, e35878.
[Kumari 2013] Kumari, V.; Das, N. Vacuolar invertases in potato (Solanum tuberosum L.): Molecular cloning, characterization, sequence comparison, and analysis of gene expression in the cultivars (2013), Acta Physiol. Plant., 35, 2055-2068.
[Arez 2014] Arez, B.F.; Alves, L.; Paixao, S.M. Production and characterization of a novel yeast extracellular invertase activity towards improved dibenzothiophene biodesulfurization (2014), Appl. Biochem. Biotechnol., 174, 2048-2057.
[Yao 2014] Yao, Y.; Wu, X.H.; Geng, M.T.; Li, R.M.; Liu, J.; Hu, X.W.; Guo, J.C. Cloning, 3D modeling and expression analysis of three vacuolar invertase genes from cassava (Manihot esculenta Crantz) (2014), Molecules, 19, 6228-6245.
[Du 2013] Du, L.; Pang, H.; Wang, Z.; Lu, J.; Wei, Y.; Huang, R. Characterization of an invertase with pH tolerance and truncation of its N-terminal to shift optimum activity toward neutral pH (2013), PLoS ONE, 8, e62306.
[Giraldo 2014] Giraldo, M.A.; Goncalves, H.B.; Furriel, R.d.o.s..P.; Jorge, J.A.; Guimaraes, L.H. Characterization of the co-purified invertase and beta-glucosidase of a multifunctional extract from Aspergillus terreus (2014), World J. Microbiol. Biotechnol., 30, 1501-1510.
[Mera 2019] Mera, A.; de Lima, M.Z.T.; Bernardes, A.; Garcia, W.; Muniz, J.R.C. Low-resolution structure, oligomerization and its role on the enzymatic activity of a sucrose-6-phosphate hydrolase from Bacillus licheniformis (2019), Amino Acids, 51, 599-610 .
[Liu 2015] Liu, C.; Xu, Z.; Cai, S.; Zhang, L.; Xiong, Z. cDNA cloning, heterologous expression and characterization of a cell wall invertase from copper tolerant population of Elsholtzia haichowensis (2015), Biologia, 70, 1063-1069 .
[Belaz 2015] Belaz, S.; Rattier, T.; Lafite, P.; Moreau, P.; Routier, F.H.; Robert-Gangneux, F.; Gangneux, J.P.; Daniellou, R. Identification, biochemical characterization, and in-vivo expression of the intracellular invertase BfrA from the pathogenic parasite Leishmania major (2015), Carbohydr. Res., 415, 31-38 .
[Perez de los Santos 2016] Perez de los Santos, A.I.; Cayetano-Cruz, M.; Gutierrez-Anton, M.; Santiago-Hernandez, A.; Plascencia-Espinosa, M.; Farres, A.; Hidalgo-Lara, M.E. Improvement of catalytical properties of two invertases highly tolerant to sucrose after expression in Pichia pastoris. Effect of glycosylation on enzyme properties (2016), Enzyme Microb. Technol., 83, 48-56 .
[Yuivar 2017] Yuivar, Y.; Barahona, S.; Alcaino, J.; Cifuentes, V.; Baeza, M. Biochemical and thermodynamical characterization of glucose oxidase, invertase, and alkaline phosphatase secreted by antarctic yeasts (2017), Front. Mol. Biosci., 4, 86 .
[Guo 2018] Guo, P.C.; Wang, Q.; Wang, Z.; Dong, Z.; He, H.; Zhao, P. Biochemical characterization and functional analysis of invertase Bmsuc1 from silkworm, Bombyx mori (2018), Int. J. Biol. Macromol., 107, 2334-2341 .
[Li 2017b] Li, R.; Li, J.; Liao, X.; Wang, Y. Purification and characterisation of soluble acid invertase from mango fruits (2017), Int. J. Food Sci. Technol., 52, 906-915 .
[Lincoln 2017] Lincoln, L.; More, S.S. Bacterial invertases Occurrence, production, biochemical characterization, and significance of transfructosylation (2017), J. Basic Microbiol., 57, 803-813 .
[de Almeida 2018a] de Almeida, M.; Guimaraes, V.; Falkoski, D.; de Camargo, B.; Fontes-Santana, G.; Maitan-Alfenas, G.; de Rezende, S. Purification and characterization of an invertase and a transfructosylase from Aspergillus terreus (2018), J. Food Biochem., 42, e12551.
[Chand Bhalla 2017] Chand Bhalla, T.; Bansul, B.; Thakur, N.; Savitr, S.; Thakur, N. Invertase of Saccharomyces cerevisiae SAA-612 production, characterization and application in synthesis of fructo-oligosaccharides (2017), LWT-Food Sci. Technol., 77, 178-185 .
[Xu 2015] Xu, Z.; Liu, C.; Cai, S.; Zhang, L.; Xiong, Z. Heterologous expression and comparative characterization of vacuolar invertases from Cu-tolerant and non-tolerant populations of Elsholtzia haichowensis (2015), Plant Cell Rep., 34, 1781-1790 .
[Barbosa 2018] Barbosa, P.M.G.; de Morais, T.P.; de Andrade Silva, C.A.; da Silva Santos, F.R.; Garcia, N.F.L.; Fonseca, G.G.; Leite, R.S.R.; da Paz, M.F. Biochemical characterization and evaluation of invertases produced from Saccharomyces cerevisiae CAT-1 and Rhodotorula mucilaginosa for the production of fructooligosaccharides (2018), Prep. Biochem. Biotechnol., 48, 506-513 .
[Nadeem 2015] Nadeem, H.; Rashid, M.; Siddique, M.; Azeem, F.; Muzammil, S.; Javed, M.; Ali, M.; Rasul, I.; Riaz, M. Microbial invertases A review on kinetics, thermodynamics, physiochemical properties (2015), Process Biochem., 50, 1202-1210 .
[de Almeida 2018b] de Almeida, M.; Guimaraes, V.; Falkoski, D.; de Camargo, B.; Fontes-Santana, G.; Maitan-Alfenas, G.; de Rezende, S. Purification and characterization of an invertase and a transfructosylase from Aspergillus terreus (2018), J. Food Biochem., 42, e12551 .